Pathway figure: Physiological and Transcriptome Indicators of Salt Tolerance in Wild and Cultivated Barley
Paper: Physiological and Transcriptome Indicators of Salt Tolerance in Wild and Cultivated Barley. Narges Gharaghanipor, et al. Front Plant Sci. 2022;13:819282. PMC9047362, F3
Text mining of the figure suggests these Homo sapiens genes: BIN2, EBF2, EBF1

Caption: Plant hormone signal transduction detected in response to salt stress conditions (300 mM NaCl) in barley. This figure provides only a KEGG pathway for up-regulated genes in the salt-tolerant genotype and salt-sensitive cultivar. Purple color boxes represent the common differentially expressed genes (DEGs) between salt-tolerant and salt-sensitive barleys and green color boxes represent the specifically DEGs in salt-tolerant genotype. EC number of the encoded enzyme is shown in each box.
